Organism: Homo sapiens
Source: DIANA-TarBase

Experimentally supported targets (100):
ABTB1, ACP5, AFTPH, ARHGDIB, ARHGEF2, ARL8A, BBX, CARM1, CAVIN1, CD276, CEBPD, CELSR1, COL1A1, COL5A1, COPS5, CRTC2, CYB5R3, DAB2IP, DDB1, DUSP10, DUSP4, DUSP6, EIF4EBP2, EPAS1, ETV1,
FAM117A, FBXL19, FGF2, FMNL3, FN1, FOSL2, GLIS2, GNG12, GORASP2, GTPBP2, H3C1, HIC2, HLA-B, HUWE1, IGFBP4, ILK, INCENP, ITGA5, JUNB, LAMP3, LARP1, LENG8, LETM1, LMNA, LOXL2,
MAPKAP1, MCM3, MDK, MED15, MIDN, MIER2, MKI67, MKNK2, MSN, MYADM, MYH9, NFE2L2, NFIC, NME4, NNMT, NUAK2, OGFR, PEA15, PEDS1-UBE2V1, PIK3C2A, PIK3R6, PLK3, PPIF, PPM1L, PSG2,
PTPN6, RBBP6, RHOB, RHOG, RIC8A, RNF24, RPRD2, S100A11, SLC44A2, SLC66A2, SMARCA4, SPATA2, STX3, TAOK1, THY1, TTC9, TTYH3, UBE2Q1, USP22, VAT1, WDR1, WWTR1, YTHDC2, ZFP36, ZFP36L1

microRNA: hsa-miR-92a-2-5p
